Automatic matches of the figure's words to Homo sapiens gene names (unchecked): MAPK9, MAPK3, MAPK11, MAPK8, SERPINF2, MAPK12, MAPK13, MAPK10, MAPK14, MAPK1

Caption: A model for transcriptional activation of antioxidant and aflatoxin biosynthetic genes by oxidative stress-related transcription factors. Based on available experimental evidence, the model proposes that increased levels of intracellular reactive oxygen species (ROS) in fungal cells down-regulate the cAMP-PKA signaling pathway. This promotes MsnA binding to STRE sites in promoters of antioxidant genes for their activation. Simultaneously, ROS up-regulate the stress activated protein kinase/mitogen activated protein kinase (SAPK/MAPK) signaling cascades through the multistep phosphorelay system. Activation of the SAPK/MAPK cascade promotes AtfB and SrrA binding (SrrA recruits AP-1) to corresponding CRE, SRRA, and AP1 sites in promoters of the antioxidant genes for their induction. Then MsnA, AtfB, and SrrA bind (SrrA recruits AP-1) to corresponding STRE, CRE, SRRA, and AP1 sites in promoters of aflatoxin genes for their activation due to excessive levels of ROS. AflR assists in induction of aflatoxin biosynthetic genes by binding to AFLR sites in the aflatoxin gene promoters. The dotted arrows indicate signal transduction from ROS and the solid lined arrows indicate signal transduction pathways. The curved arrows designate entering of transcription factors from cytoplasm to nucleus and binding of the transcription factors to the corresponding recognition motifs. Undefined yet signal transduction between MsnA and SAPK/MAPK module is shown by a question mark. PKA, protein kinase A; MP, multistep phosphorelay; SAPK/MAPK, stress activated protein kinase/mitogen activated protein kinase.
Paper: Oxidative Stress-Related Transcription Factors in the Regulation of Secondary Metabolism. Sung-Yong Hong, et al. Toxins (Basel). 2013 Apr;5(4):683-702. PMC3705287, F2
Pathway figure: Transcriptional activation of antioxidant and aflatoxin biosynthetic genes by oxidative stress-related transcription factors
